Reaction: Formaldehyde + N,N-Dimethyl-4-nitrosoaniline <-> Methanol + 4-(Hydroxylamino)-N,N-dimethylaniline (SABIO-RK)

Rhodococcus erythropolis: NDMA-dependent alcohol dehydrogenase (EC 1.1.99.36), P81747. Source: Nicotinoprotein (NADH-containing) alcohol dehydrogenase from Rhodococcus erythropolis DSM 1069: an efficient catalyst for coenzyme-independent oxidation of a broad spectrum of alcohols and the interconversion of alcohols and aldehydes (PMID 10784035).
  N,N-Dimethyl-4-nitrosoaniline + Formaldehyde => 4-(Hydroxylamino)-N,N-dimethylaniline + Methanol; rate law Allosteric feedback inhibition; pH 7, 20 °C; concentration(N,N-Dimethyl-4-nitrosoaniline) 2.8e-05 M, Km(Formaldehyde) 0.00093 M, concentration(Formaldehyde) 0.001 to 0.2 M, Vmax/Km(Formaldehyde) 60 s^-1 g^-1, Vmax 5.667e-05 mol s^-1 g^-1, Ki(Formaldehyde) 0.0054 M